Raf activation signaling (through Grb2 and Sos) ( CD4 T cell receptor signaling )

Organism: Homo sapiens
Source: INOH (Pathway Commons 12) IEV_0000602

References, PMID: 15541651, 12461567, 15220003

Steps in order:

(1) Binding
Reaction: Grb2 + Sos → Grb2:Sos {form 1}
Takes place in: plasma membrane (extrinsic to internal side of plasma membrane)
Where:
  Grb2: family of Homo sapiens GRB2; Caenorhabditis elegans sem-5; Drosophila melanogaster drk; Mus musculus Grb2; Xenopus laevis grb2.L
  Sos: family of Homo sapiens SOS1, SOS2; Caenorhabditis elegans sos-1; Drosophila melanogaster Sos
  Grb2:Sos {form 1} = complex of Grb2, Sos
References, PMID: 15541651, 12461567, 15220003
Followed by: step 2

(2) Gdp-gtp exchange
Reaction: Ras-GDP → Ras-GTP
Takes place in: plasma membrane
Regulated by: Sos [plasma membrane (extrinsic to internal side of plasma membrane)]
Where:
  Ras-GDP = complex of Ras, GDP
  Ras: family of Homo sapiens KRAS, HRAS, NRAS; Caenorhabditis elegans let-60; Drosophila melanogaster Ras85D
  Ras-GTP = complex of Ras, GTP
References, PMID: 15541651, 12461567, 15220003
Followed by: step 3

(3) Activation
Reaction: Raf → Raf_act
Takes place in: plasma membrane (extrinsic to internal side of plasma membrane)
Regulated by: Ras-GTP [plasma membrane]
Where:
  Raf: family of Homo sapiens RAF1, BRAF, ARAF; Caenorhabditis elegans lin-45; Drosophila melanogaster Raf
  Raf_act: family of Homo sapiens RAF1, BRAF, ARAF; Caenorhabditis elegans lin-45; Drosophila melanogaster Raf
References, PMID: 15541651, 15221855, 12461567, 15220003

Genes (9): ARAF, BRAF, GRB2, HRAS, KRAS, NRAS, RAF1, SOS1, SOS2
Drosophila melanogaster genes: Raf, Ras85D, Sos, drk
Mus musculus genes: Grb2
Caenorhabditis elegans genes: let-60, lin-45, sem-5, sos-1
Xenopus laevis genes: grb2.L